Ortholog: type I protein arginine methyltransferase
KEGG ortholog K11439
Symbol: PRMT8
EC: 2.1.1.319

Reactions catalysed:
  S-Adenosyl-L-methionine + Protein-L-arginine <=> S-Adenosyl-L-homocysteine + Protein N(omega)-methyl-L-arginine (R11216)
  S-Adenosyl-L-methionine + Protein N(omega)-methyl-L-arginine <=> S-Adenosyl-L-homocysteine + Protein N(omega),N(omega)-dimethyl-L-arginine (R11217)
  2 S-Adenosyl-L-methionine + Protein-L-arginine <=> 2 S-Adenosyl-L-homocysteine + Protein N(omega),N(omega)-dimethyl-L-arginine (R11219)

Functional classification:
  KEGG Orthology (KO) > Brite Hierarchies > Protein families: genetic information processing > Chromosome and associated proteins
  Enzymes > 2. Transferases > 2.1  Transferring one-carbon groups > 2.1.1  Methyltransferases > 2.1.1.319  type I protein arginine methyltransferase
  Chromosome and associated proteins > Eukaryotic type > Histone modification proteins > HMTs (histone methyltransferases) > PRMTs (protein arginine metyltransferases)

Genes in model organisms:
  Homo sapiens (human): PRMT8
  Mus musculus (house mouse): Prmt8
  Rattus norvegicus (rat): Prmt8
  Danio rerio (zebrafish): prmt8a, prmt8b

Cross-references:
  GO: 0016274

References:
  Pahlich S et al. Identification of proteins interacting with protein arginine methyltransferase 8: the Ewing sarcoma (EWS) protein binds independent of its methylation state. Proteins 72:1125-37 (2008) doi:10.1002/prot.22004
